Relations of Homo sapiens SFXN1 in Comparative Toxicogenomics Database, through Pathway Commons
Pathway Commons computed the links between genes from records about chemicals. Many just mean that two genes share a chemical or a treatment in the cited papers.

SFXN1 has its expression controlled by FGF2 [PMID 37664457]; PIK3CA [PMID 20453058].
SFXN1 has its state changed by ABCB1 [PMID 25728017, 28903495]; ALAD [PMID 16341691, 19515364, 20510440, 28903495, 30025905, 30081045]; ALDH2 [PMID 28212632, 28903495]; AQP7 [PMID 11972053, 32406909]; AQP9 [PMID 11972053, 19341753, 32406909]; AS3MT [PMID 28537708, 32406909]; BACH1 [PMID 28903495, 36096218]; CTSL [PMID 23968587, 32406909]; GCLM [PMID 25728017, 28903495]; GSTO1 [PMID 16930657, 32406909]; GSTT1 [PMID 25728017, 28903495]; HECTD4 [PMID 28212632, 28903495]; MT2A [PMID 22005883, 28903495]; MYL2 [PMID 28212632, 28903495]; PNP [PMID 12928150, 19248796, 32406909]; SLC11A2 [PMID 25483413, 28903495]; SLC4A7 [PMID 17687451, 28903495]; SLCO1B1 [PMID 16479312, 32406909]; STIM1 [PMID 24953315, 28903495]; TRPC1 [PMID 24953315, 28903495]; VDR [PMID 19515364, 20692022, 23433214, 28903495].
SFXN1 is affected by Bisphenol B [PMID 34186270]; CGP 52608 [PMID 28238834]; Copper [PMID 20971185]; Cuprizon [PMID 34122009]; N(alpha)-methyl-L-tryptophan [PMID 31054353]; N-methyl-4-phenylpyridinium [PMID 24675778]; aflatoxin B1 [PMID 30157460]; aristolochic acid A [PMID 33212167]; arsenite(3-) [PMID 23974009, 32406909]; benzo[a]pyrene [PMID 27901495, 33278487]; benzo[a]pyrene diol epoxide I [PMID 19150397]; bisphenol A [PMID 22576693, 28505145, 37567409]; butanal [PMID 26079696]; clozapine [PMID 34122009]; cobalt dichloride [PMID 19320972]; copper(II) sulfate [PMID 19549813]; coumestrol [PMID 19167446]; curcumin [PMID 18421014]; cyclosporin A [PMID 20106945, 27989131]; diethylstilbestrol [PMID 36621641]; diuron [PMID 35967413]; formaldehyde [PMID 23649840]; ivermectin [PMID 32959892]; lead(0) [PMID 28903495]; methyl methanesulfonate [PMID 23649840].
SFXN1 is affected by paracetamol [PMID 21420995, 33387578]; rifampicin [PMID 24552687]; sodium arsenite [PMID 34032870]; trichostatin A [PMID 24935251]; tunicamycin [PMID 22378314]; valproic acid [PMID 23179753, 25192806, 28001369].
SFXN1 is in a complex with G3BP1; RORA.